BioModels BIOMD0000000796: Yang2012 - cancer growth with angiogenesis

Organism: Homo sapiens
Publication: PMID 22300422
Annotated as: NCIT:C19361

The paper describes a model of tumor growth with angiogenesis. Created by COPASI 4.26 (Build 213)
This model is described in the article: Mathematical modeling of solid cancer growth with angiogenesis Hyun M Yang Theoretical Biology and Medical Modelling 2012, 9:2
Abstract: Background: Cancer arises when within a single cell multiple malfunctions of control systems occur, which are, broadly, the system that promote cell growth and the system that protect against erratic growth. Additional systems within the cell must be corrupted so that a cancer cell, to form a mass of any real size, produces substances that promote the growth of new blood vessels. Multiple mutations are required before a normal cell can become a cancer cell by corruption of multiple growth-promoting systems. Methods: We develop a simple mathematical model to describe the solid cancer growth dynamics inducing angiogenesis in the absence of cancer controlling mechanisms. Results: The initial conditions supplied to the dynamical system consist of a perturbation in form of pulse: The origin of cancer cells from normal cells of an organ of human body. Thresholds of interacting parameters were obtained from the steady states analysis. The existence of two equilibrium points determine the strong dependency of dynamical trajectories on the initial conditions. The thresholds can be used to control cancer. Conclusions: Cancer can be settled in an organ if the following combination matches: better fitness of cancer cells, decrease in the efficiency of the repairing systems, increase in the capacity of sprouting from existing vascularization, and higher capacity of mounting up new vascularization. However, we show that cancer is rarely induced in organs (or tissues) displaying an efficient (numerically and functionally) reparative or regenerative mechanism.

Compartments: tme (size 1) NCIT:C94498

Species
- C: initial 9; CL:0000000. normal cell
- E: initial 10; CL:0000115. endothelial cell
- T: initial 1.023; CL:0001064. cancer cell 1.023 or 1.024 initially
- P: initial 0; CL:0000000. pre-angiogenesis cell
- A: initial 0; CL:0000000. angiogenesis cell

Reactions
1. normal cell growth: (nothing) => C
   rate = tme * logistic(a1, C, k1)
   GO:0008283
2. normal cell death: C => (nothing)
   rate = tme * u1 * C
   GO:0008219
3. normal cell depletion: C => (nothing)
   modifier: T (raises the rate)
   rate = tme * deplete(b1, T, C)
   GO:0008219
4. endothelial growth: (nothing) => E
   rate = tme * logistic(a2, E, k2)
   GO:0008283
5. endothelial death: E => (nothing)
   rate = tme * u2 * E
   GO:0008219
6. pre-angiogenesis: E => P
   modifier: T (raises the rate)
   rate = tme * deplete(y, T, E)
   GO:0001525
7. tumor growth: (nothing) => T
   modifier: A (raises the rate)
   rate = tme * ang(a3, A, T, k3)
   GO:0008283
8. tumor death: T => (nothing)
   rate = tme * u3 * T
   GO:0008219
9. tumor depletion: T => (nothing)
   modifier: C (raises the rate)
   rate = tme * deplete(b2, C, T)
   GO:0008219
10. pa death: P => (nothing)
   rate = tme * u4 * P
   GO:0008219
11. pa conversion: P => A
   rate = tme * d * P
   GO:0001525
12. angiogenesis: (nothing) => A
   modifier: T
   rate = tme * ang(e, T, A, k4)
   GO:0001525, GO:0008219
13. angiogenesis cell death: A => (nothing)
   rate = tme * u5 * A
   GO:0008219

Rules and equations
- P_plot = P / c4
- E_plot = E / c2
- A_plot = A
- C_plot = C / c1
- T_plot = T

Functions
- deplete(rate, mod, sub) = rate * mod * sub
- ang(e, T, A, k4) = e * T * A * (1 - A / k4)
- logistic(a, pro, k) = a * pro * (1 - pro / k)

Parameters
a1 = 0.1 1/d; a2 = 0.1 1/d; a3 = 0.2 1/d; e = 0.01 1/d; u1 = 0.01 1/d; u2 = 0.05 1/d; u3 = 0.05 1/d; u4 = 0.01 1/d; u5 = 0.01 1/d; k1 = 10 1; k2 = 20 1; k3 = 5 1
k4 = 1 1; d = 0.1 1/d; y = 0.01 1/d; b1 = 0.01 1/d; b2 = 0.01 1/d; c1 = 10 1; c2 = 10 1; c3 = 1 1; c4 = 0.25 1; c5 = 1 1